A KEGG module

[Reaction steps]
Step 1: (S)-Reticuline => 1,2-Dehydroreticuline. (S)-Reticuline + [Reduced NADPH---hemoprotein reductase] + Oxygen <=> 1,2-Dehydroreticuline + [Oxidized NADPH---hemoprotein reductase] + 2 H2O (R03833, EC 1.14.19.54); catalysed by 1,2-dehydroreticuline synthase/reductase (REPI, K22093).
Step 2: 1,2-Dehydroreticuline => (R)-Reticuline. (R)-Reticuline + NADP+ <=> 1,2-Dehydroreticuline + NADPH (R04695, EC 1.5.1.27); catalysed by 1,2-dehydroreticuline synthase/reductase (REPI, K22093).
Step 3: (R)-Reticuline => Salutaridine. (R)-Reticuline + [Reduced NADPH---hemoprotein reductase] + Oxygen <=> Salutaridine + [Oxidized NADPH---hemoprotein reductase] + 2 H2O (R04696, EC 1.14.19.67); catalysed by salutaridine synthase (CYP719B1, K13391).
Step 4: Salutaridine => Salutaridinol. Salutaridinol + NADP+ <=> Salutaridine + NADPH + H+ (R04697, EC 1.1.1.248); catalysed by salutaridine reductase (NADPH) (SALR, K13392).
Step 5: Salutaridinol => 7-O-Acetylsalutaridinol. Acetyl-CoA + Salutaridinol <=> CoA + 7-O-Acetylsalutaridinol (R04723, EC 2.3.1.150); catalysed by salutaridinol 7-O-acetyltransferase (SALAT, K13393).
Step 6: 7-O-Acetylsalutaridinol => Thebaine. 7-O-Acetylsalutaridinol <=> Thebaine + Acetate (R04769, EC 4.2.99.24); catalysed by thebaine synthase (THS, K01742).
Step 7: Thebaine => Oripavine. Thebaine + 2-Oxoglutarate + Oxygen <=> Oripavine + Formaldehyde + Succinate + CO2 (R05127, EC 1.14.11.32); catalysed by codeine 3-O-demethylase (CODM, K14975).
Step 8: Oripavine => Morphinone. Oripavine + 2-Oxoglutarate + Oxygen <=> Morphinone + Formaldehyde + Succinate + CO2 (R03698, EC 1.14.11.31); catalysed by thebaine 6-O-demethylase (T6ODM, K14976).
Step 9: Morphinone => Morphine. Morphine + NADP+ <=> Morphinone + NADPH + H+ (R03592, EC 1.1.1.218, 1.1.1.247); catalysed by codeinone reductase (COR1, K13394).

[Required orthologs, block by block]
Step 1: 1,2-dehydroreticuline synthase/reductase (REPI, K22093)
Step 2: salutaridine synthase (CYP719B1, K13391)
Step 3: salutaridine reductase (NADPH) (SALR, K13392)
Step 4: salutaridinol 7-O-acetyltransferase (SALAT, K13393)
Step 5: thebaine synthase (THS, K01742)
Step 6: codeine 3-O-demethylase (CODM, K14975)
Step 7: thebaine 6-O-demethylase (T6ODM, K14976)
Step 8: codeinone reductase (COR1, K13394)

[Logical definition]
K22093 K13391 K13392 K13393 K01742 K14975 K14976 K13394

This module is Morphine biosynthesis, (S)-reticuline => morphine.
KEGG module M00944
Class: Pathway modules > Biosynthesis of other secondary metabolites > Biosynthesis of phytochemical compounds

[Pathways]
- Isoquinoline alkaloid biosynthesis (map00950)
- Metabolic pathways (map01100)
- Biosynthesis of secondary metabolites (map01110)

[References]
- Beaudoin GA and Facchini PJ. Benzylisoquinoline alkaloid biosynthesis in opium poppy. Planta 240:19-32 (2014) doi:10.1007/s00425-014-2056-8
